Organism: Bos taurus
Type: enzyme
General function: Involved in calcium ion binding
Specific function: Component of intercellular desmosome junctions. Involved in the interaction of plaque proteins and intermediate filaments mediating cell-cell adhesion. May contribute to epidermal cell positioning (stratification) by mediating differential adhesiveness between cells that express different isoforms. Linked to the keratinization of epithelial tissues.

Associated metabolites:
Calcium

Protein: Desmocollin-1 (gene DSC1, UniProt Q01107, BMDBP02711, locus 24q21-q22)